# conserved hypothetical protein (PA0751)

Organism: Pseudomonas aeruginosa PAO1
Location: Cytoplasmic Membrane
General function: regulation of gene expression

## Gene Ontology
Component: integral component of membrane
Process: regulation of gene expression